galidesivir
Homo sapiens, Comparative Toxicogenomics Database, MeSH C517546

Effects on cell and tissue processes:
- galidesivir affects viral life cycle, in Blood, Macrophages, Cells, Cultured (PMID 24590073)
- galidesivir results in decreased viral release from host cell, in HeLa Cells (PMID 24590073)
- galidesivir results in decreased viral RNA genome replication, in HeLa Cells (PMID 24590073)
- galidesivir results in decreased viral transcription, in HeLa Cells (PMID 24590073)
- galidesivir results in decreased viral translation, in HeLa Cells (PMID 24590073)
